Reaction: NADH + H(+) + (3R)-3-isopropenyl-6-oxoheptanoate = (3R,6R)-6-hydroxy-3-isopropenylheptanoate + NAD(+)
Mass and charge balanced.
Compounds:
- NADH (MNXM10; chebi:57945), C21H27N7O14P2, charge -2, SMILES NC(=O)C1=CN([C@@H]2O[C@H](COP(=O)([O-])OP(=O)([O-])OC[C@H]3O[C@@H](N4C=NC5=C4N=CN=C5N)[C@H](O)[C@@H]3O)[C@@H](O)[C@H]2O)C=CC1
- H(+) (MNXM1; mnx:PROTON), H, charge 1, SMILES [H+]
- (3R)-3-isopropenyl-6-oxoheptanoate (MNXM3124; chebi:29001), C10H15O3, charge -1, SMILES C=C(C)[C@H](CCC(C)=O)CC(=O)[O-]
- (3R,6R)-6-hydroxy-3-isopropenylheptanoate (MNXM1107159; chebi:64225), C10H17O3, charge -1, SMILES C=C(C)[C@H](CC[C@@H](C)O)CC(=O)[O-]
- NAD(+) (MNXM8; chebi:57540), C21H26N7O14P2, charge -1, SMILES NC(=O)C1=CC=C[N+]([C@@H]2O[C@H](COP(=O)([O-])OP(=O)([O-])OC[C@H]3O[C@@H](N4C=NC5=C4N=CN=C5N)[C@H](O)[C@@H]3O)[C@@H](O)[C@H]2O)=C1

The same reaction in each source database:
- MetaCyc: (3R,6R)-6-hydroxy-3-isopropenylheptanoate + NAD+ => H+ + (3R)-3-isopropenyl-6-oxoheptanoate + NADH
- ModelSEED: NAD + (3R,6R)-6-hydroxy-3-isopropenylheptanoate = NADH + H+ + (3R)-3-Isopropenyl-6-oxoheptanoate

Names: RXN-9405.c

Source identifiers: MetaCyc RXN-9405, ModelSEED rxn25547
MetaNetX MNXR122800
